Complex: mGluR5-PP2A complex
Species: Rattus norvegicus
Database: CORUM
Description: Coimmunoprecipitation experiments showed that BMAA treatment dissociated PP2Ac from mGluR5, making it available for phosphorylation at Tyr(307). These findings suggest a scenario in which BMAA can lead to tau pathology by inhibiting PP2A through the activation of mGluR5, the consequent release of PP2Ac from the mGluR5-PP2A complex, and its phosphorylation at Tyr(307) by Src.
Disease: Experimental findings suggest that the mGluR5\u2013PP2A axis has a centralrole in neurofibrillary degeneration in Guam PD and thus may be a therapeutic target for the treatment of this disease and related tauopathies like Alzheimer.
Cell line: hippocampal brain cells
Purification: coimmunoprecipitation
Reference: PMID 24395787

Subunits (2):
- Ppp2ca (protein phosphatase 2 catalytic subunit alpha): Serine/threonine-protein phosphatase 2A catalytic subunit alpha isoform
- Grm5 (glutamate metabotropic receptor 5): Metabotropic glutamate receptor 5
